Relations of Homo sapiens KCNQ1-AS1 in Comparative Toxicogenomics Database, through Pathway Commons

KCNQ1-AS1 is affected by Aflatoxin B2 alpha [PMID 30157460]; aflatoxin B1 [PMID 30157460]; benzo[e]pyrene [PMID 30157460]; methapyrilene [PMID 30157460]; propofol [PMID 35238236].